Curated chemical-gene interactions, Comparative Toxicogenomics Database
Organism: Homo sapiens

The compound results in increased expression of protein:
- CD40, CD80 (PMID 15246609)
- CD83, CD86 (PMID 11924914)
- CR1, ITGB2 (PMID 8096833)

The compound results in increased activity of protein:
- IL6, TLR2, TNF (PMID 21817197)

The compound results in increased expression of:
- IFNG (PMID 16905851)

The compound results in increased secretion of protein:
- IL10 (PMID 11924914)

The compound affects the expression of protein:
- IL2 (PMID 8640151)

The compound results in increased expression of mRNA:
- TLR2 (PMID 21817197)

Interactions in context:
- [IL13 protein co-treated with CSF2 protein co-treated with the compound co-treated with IFNG protein] results in increased expression of CCR7 protein (PMID 18952292)
- [the compound co-treated with IFNG protein] results in increased secretion of CD40 protein (PMID 16224278)
- IFNG protein promotes the reaction [the compound results in increased expression of CD83 protein] (PMID 11924914)
- IFNG protein promotes the reaction [the compound results in increased expression of CD86 protein] (PMID 11924914)
- [the compound co-treated with IFNG protein] results in increased secretion of CD86 protein (PMID 16224278)
- the compound inhibits the reaction [Josamycin results in decreased expression of CR1 protein] (PMID 8096833)
- [IL13 protein co-treated with CSF2 protein co-treated with the compound co-treated with IFNG protein] results in increased expression of MUC1 protein (PMID 18952292)
- IFNG protein inhibits the reaction [the compound results in increased secretion of IL10 protein] (PMID 11924914)
- TLR4 protein affects the reaction [the compound results in increased secretion of IL10 protein] (PMID 16224278)
- the compound affects the reaction [Lipopolysaccharides affects the expression of IL1B protein] (PMID 8640151)
- the compound affects the reaction [Lipopolysaccharides affects the expression of IL6 protein] (PMID 8640151)
- the compound inhibits the reaction [Josamycin results in decreased expression of ITGB2 protein] (PMID 8096833)

Compound: Ribomunyl (MeSH C034206)
